MNXR113126: terpentedienyl-diphosphate lyase (decyclizing)

Reaction: terpentedienyl diphosphate (MNXM2736) = (2E,6E,10E)-geranylgeranyl diphosphate (MNXM728266)
Mass and charge balanced.
Compounds:
- terpentedienyl diphosphate (MNXM2736; chebi:58821), C20H33O7P2, charge -3, SMILES CC1=CCC[C@H]2[C@](C)(CC/C(C)=C/COP(=O)([O-])OP(=O)([O-])[O-])[C@H](C)CC[C@]12C
- (2E,6E,10E)-geranylgeranyl diphosphate (MNXM728266; chebi:58756), C20H33O7P2, charge -3, SMILES CC(C)=CCC/C(C)=C/CC/C(C)=C/CC/C(C)=C/COP(=O)([O-])OP(=O)([O-])[O-]
EC numbers: 5.5.1.15 (terpentedienyl-diphosphate synthase)

The same reaction in each source database:
- KEGG R09714 (terpentedienyl-diphosphate lyase (decyclizing)): Geranylgeranyl diphosphate <=> Terpentedienyl diphosphate
- MetaCyc RXN-9456: geranylgeranyl diphosphate => terpentedienyl diphosphate
- Rhea 25613: (2E,6E,10E)-geranylgeranyl diphosphate = terpentedienyl diphosphate
- ModelSEED rxn16560 (terpentedienyl-diphosphate lyase (decyclizing); Cyc1; R09714; clerodadienyl diphosphate synthase; terpentedienol diphosphate synthase; terpentedienyl-diphosphate synthase): Geranylgeranyl diphosphate = Terpentedienyl diphosphate
